Data on one enzyme class from the literature (BRENDA)

Saa, L.; Jaureguibeitia, A.; Largo, E.; Llama, M.J.; Serra, J.L. Cloning, purification and characterization of two components of phenol hydroxylase from Rhodococcus erythropolis UPV-1 (2009), Appl. Microbiol. Biotechnol., 86, 201-211.
Organisms: Rhodococcus erythropolis
Natural substrates and products: phenol + NADH + H+ + O2 -> catechol + NAD+ + H2O
Cofactors: FAD (Km value 0.0134 mM); NADH; NADPH (activity is 5fold lower than with NADH)
Metals and ions: Mg2+ (1 mM, 127% of initial activity); Mn2+ (1 mM, 113% of initial activity)
Inhibitors (-): Co2+ (1 mM, 80% residual activity); Cu2+ (0.02 mM, no residual activity); Fe2+ (1 mM, 51% residual activity); Fe3+ (0.1 mM, 77% residual activity); N-ethylmaleimide (0.1 mM, 62% residual activity); Ni2+ (0.1 mM, 21% residual activity); p-hydroxymercuribenzoate (0.02 mM, no residual activity); Zn2+ (1 mM, 23% residual activity)
KM: 0.0533 mM for NADH (pH 6.8, 25°C)
Function: physiological function (recombinant His6PheA1 exists as a homotetramer of four identical subunits of 62 kDa that has no phenol hydroxylase activity on its own. Recombinant His6PheA2 is a homodimeric flavin reductase, that uses NAD(P)H in order to reduce flavin adenine dinucleotide (FAD), according to a random sequential kinetic mechanism. The hydroxylation of phenol in vitro requires the presence of both His6PheA1 and His6PheA2 components, in addition to NADH and FAD, but the physical interaction between the proteins is not necessary for the reaction)
Subunits: heteromer (4 * 60720, His-tagged subunit PheA1, 2 * 20350, His-tagged subunit PheA2, calculated from sequence. 4 * 62000, His-tagged subunit PheA1, 2 * 22000, His-tagged subunit PheA2, SDS-PAGE)
Molecular weight: 45000 Da (His-tagged subunit PheA2, gel filtration); 236000 Da (His-tagged subunit PheA1, gel filtration); 238000 Da (His-tagged subunit PheA1, PAGE)
pI: 5.2 (subunit PheA2, calculated from sequence); 5.8 (subunit PheA1, calculated from sequence)
Cloning: expression in Escherichia coli

Gurujeyalakshmi, G.; Oriel, P. Isolation of phenol-degrading Bacillus stearothermophilus and partial characterization of the phenol hydroxylase (1989), Appl. Environ. Microbiol., 55, 500-502 .
Organisms: Geobacillus stearothermophilus
Natural substrates and products: phenol + NADH + H+ + O2 -> catechol + NAD+ + H2O
Cofactors: NADH
Inhibitors (-): Cu2+ (0.1 mM, 91% inhibition); EDTA (0.1 mM, 77% inhibition); Fe2+ (0.1 mM, 43% inhibition); Hg2+ (0.1 mM, 87% inhibition); not inhibitory: phenol at 0.5 mM; NaCl (0.1 mM, 48% inhibition); o-phenanthroline (0.1 mM, 100% inhibition); p-chloromercuribenzoate (0.1 mM, 87% inhibition)
Temperature optimum: 55 °C
Application: degradation (strain is able to degrade phenol at levels to 15 mM at a rate of 0.85 micromol/h)

Cafaro, V.; Izzo, V.; Scognamiglio, R.; Notomista, E.; Capasso, P.; Casbarra, A.; Pucci, P.; Di Donato, A. Phenol hydroxylase and toluene/o-xylene monooxygenase from Pseudomonas stutzeri OX1 interplay between two enzymes (2004), Appl. Environ. Microbiol., 70, 2211-2219 .
Organisms: Pseudomonas stutzeri
Substrates and products: benzene + NADH + H+ + O2 -> phenol + NAD+ + H2O; phenol + NADH + H+ + O2 -> catechol + NAD+ + H2O
KM: 0.00061 mM for phenol (25°C, pH not specified in the publication)
kcat: 0.286 s-1 for phenol (25°C, pH not specified in the publication)
kcat/KM: 469 mM-1 s-1 for phenol (25°C, pH not specified in the publication)
Function: physiological function (the PhP component transfers electrons from NADH to a subcomplex endowed with hydroxylase activity. Subunit PhM displays a regulatory function. Cupling between phenol hydroxylase and toluene/o-xylene monooxygenase optimizes the use of nonhydroxylated aromatic molecules)
Cloning: expression in Escherichia coli

Saa, L.; Jaureguibeitia, A.; Largo, E.; Llama, M.; Serra, J. Cloning, purification and characterization of two components of phenol hydroxylase from Rhodococcus erythropolis UPV-1 (2010), Appl. Microbiol. Biotechnol., 86, 201-211 .
Organisms: Rhodococcus erythropolis
Natural substrates and products: phenol + NADH + H+ + O2 -> catechol + NAD+ + H2O
Cofactors: FAD (Km value 0.0134 mM); NADH; NADPH (activity is 5fold lower than with NADH)
Metals and ions: Mg2+ (1 mM, 127% of initial activity); Mn2+ (1 mM, 113% of initial activity)
Inhibitors (-): Co2+ (1 mM, 80% residual activity); Cu2+ (0.02 mM, no residual activity); Fe2+ (1 mM, 51% residual activity); Fe3+ (0.1 mM, 77% residual activity); N-ethylmaleimide (0.1 mM, 62% residual activity); Ni2+ (0.1 mM, 21% residual activity); p-hydroxymercuribenzoate (0.02 mM, no residual activity); Zn2+ (1 mM, 23% residual activity)
KM: 0.0533 mM for NADH (pH 6.8, 25°C)
Function: physiological function (recombinant His6PheA1 exists as a homotetramer of four identical subunits of 62 kDa that has no phenol hydroxylase activity on its own. Recombinant His6PheA2 is a homodimeric flavin reductase, that uses NAD(P)H in order to reduce flavin adenine dinucleotide (FAD), according to a random sequential kinetic mechanism. The hydroxylation of phenol in vitro requires the presence of both His6PheA1 and His6PheA2 components, in addition to NADH and FAD, but the physical interaction between the proteins is not necessary for the reaction)
Subunits: heteromer (4 * 60720, His-tagged subunit PheA1, 2 * 20350, His-tagged subunit PheA2, calculated from sequence. 4 * 62000, His-tagged subunit PheA1, 2 * 22000, His-tagged subunit PheA2, SDS-PAGE)
Molecular weight: 45000 Da (His-tagged subunit PheA2, gel filtration); 236000 Da (His-tagged subunit PheA1, gel filtration); 238000 Da (His-tagged subunit PheA1, PAGE)
pI: 5.2 (subunit PheA2, calculated from sequence); 5.8 (subunit PheA1, calculated from sequence)
Cloning: expression in Escherichia coli

Qian, H.; Edlund, U.; Powlowski, J.; Shingler, V.; Sethson, I. Solution structure of phenol hydroxylase protein component P2 determined by NMR spectroscopy (1997), Biochemistry, 36, 495-504 .
Organisms: Pseudomonas sp. CF600
Crystal structure: solution structure of the phenol hydroxylase P2 protein

Cadieux, E.; Vrajmasu, V.; Achim, C.; Powlowski, J.; Muenck, E. Biochemical, Moessbauer, and EPR studies of the diiron cluster of phenol hydroxylase from Pseudomonas sp. strain CF 600 (2002), Biochemistry, 41, 10680-10691 .
Organisms: Pseudomonas sp. CF600
Cofactors: 2Fe-2S-center (subunit DmpP is a [2Fe-2S]-containing reductase); FAD
Metals and ions: Iron (subunit DmpP is a [2Fe-2S]-containing reductase)
Function: physiological function (phenol hydroxylase comprises three components: DmpP is an FAD- and [2Fe-2S]-containing reductase, DmpM is a cofactorless activator protein, and DmpLNO is the oxygenase. DmpLNO contains the active site, but requires DmpM for efficient turnover. The steady-state turnover rate reaches a maximum at 1.5 DmpM:1 DmpLNO. DmpM interacts with the large subunit of the DmpLNO oxygenase complex. The active site of the oxygenase can accommodate two types of diiron clusters)

Orenes-Pinero, E.; Garcixada-Carmona, F.; Sanchez-Ferrer, A. A new process for obtaining hydroxytyrosol using transformed Escherichia coli whole cells with phenol hydroxylase gene from Geobacillus thermoglucosidasius (2013), Food Chem., 139, 377-383 .
Organisms: Parageobacillus thermoglucosidasius
Substrates and products: phenol + NADH + H+ + O2 -> catechol + NAD+ + H2O; tyrosol + NADH + H+ + O2 -> hydroxytyrosol + NAD+ + H2O
Subunits: x * 17800, subunit PheA2, x * 57000, subunit PheA1, calculated from sequence
Cloning: expression in Escherichia coli
Application: synthesis (production of hydroxytyrosol by conversion of tyrosol using phenol hydroxylase)

Nordlund, I.; Powlowski, J.; Shingler, V. Complete nucleotide sequence and polypeptide analysis of multicomponent phenol hydroxylase from Pseudomonas sp. strain CF600 (1990), J. Bacteriol., 172, 6826-6833 .
Organisms: Pseudomonas sp. CF600
Function: physiological function (expression of phenol hydroxylase in a laboratory Pseudomonas strain allows growth on phenol)

Powlowski, J.; Shingler, V. In vitro analysis of polypeptide requirements of multicomponent phenol hydroxylase from Pseudomonas sp. strain CF600 (1990), J. Bacteriol., 172, 6834-6840 .
Organisms: Pseudomonas sp. CF600
Cofactors: 2Fe-2S-center (subunit DmpP is a flavin adenine dinucleotide containing iron-sulfur protein); FAD (subunit PmpP)
Function: physiological function (subunit DmpP is a flavin adenine dinucleotide containing iron-sulfur protein and probably functions to transfer electrons from NAD(P)H to the iron-requiring oxygenase component)
Purification: purification of subunit DmpP

Powlowski, J.; Sealy, J.; Shingler, V.; Cadieux, E. On the role of DmpK, an auxiliary protein associated with multicomponent phenol hydroxylase from Pseudomonas sp. strain CF600 (1997), J. Biol. Chem., 272, 945-951 .
Organisms: Pseudomonas sp. CF600
Function: physiological function (auxiliary protein DmpK lacks redox cofactors and strongly inhibits phenol hydroxylase in vitro. DmpK binds to the two largest subunits of the oxygenase component of the hydroxylase and plays a role in assembly of the active form of the oxygenase component of phenol hydroxylase)
Cloning: subunit DmpK, expression in Escherichia coli

Enzyme: EC 1.14.13.244: phenol 2-monooxygenase (NADH).
MetaCyc pathways: benzene degradation II (aerobic)
Saa 2009, Protein: pheA1 (A7LCL0), pheA2 (A7LCL1) (A7LCL0 i.e. subunit PheA1, A7LCL1 i.e subunit PheA2)
Gurujeyalakshmi 1989, Protein: pheA (Q45413)
Gurujeyalakshmi 1989, Names used: PheA
Cafaro 2004, Protein: phL (Q84AQ4), phM (Q84AQ3), phN (Q84AQ2), phO (Q84AQ1), phP (Q84AQ0) (Q84AQ4 i.e. subunit PhL, Q84AQ3 i.e. subunit PhM, Q84AQ2 i.e. subunit PhN, Q84AQ1 i.e. subunit PhO, Q84AQ0 i.e. subunit PhP)
Saa 2010, Protein: pheA1 (A7LCL0), pheA2 (A7LCL1) (A7LCL0 i.e. subunit PheA1, A7LCL1 i.e subunit PheA2)
Qian 1997, Protein: dmpM (P19731) (phenol hydroxylase P2 protein)
Qian 1997, Names used: DmpM (phenol hydroxylase P2 protein)
Cadieux 2002, Protein: dmpP (P19734), dmpM (P19731), dmpL (P19730), dmpN (P19732), dmpO (P19733) (P19734 i.e FAD- and [2Fe-2S]-containing reductase DmpP, P19731 i.e. activator protein DmpM, P19730 i.e. oxygenase component DmpL, P19732 i.e. oxygenase component DmpN, P19733 i.e. oxygenase component DmpO)
Orenes-Pinero 2013, Protein: pheA2 (Q9LAG2), pheA1 (Q9LAG3) (Q9LAG2 i.e. subunit PheA2, Q9LAG3 i.e. subunit PheA1)
Nordlund 1990, Protein: dmpP (P19734), dmpM (P19731), dmpL (P19730), dmpN (P19732), dmpO (P19733) (P19734 i.e FAD- and [2Fe-2S]-containing reductase DmpP, P19731 i.e. activator protein DmpM, P19730 i.e. oxygenase component DmpL, P19732 i.e. oxygenase component DmpN, P19733 i.e. oxygenase component DmpO)
Powlowski 1990, Protein: dmpP (P19734), dmpM (P19731), dmpL (P19730), dmpN (P19732), dmpO (P19733) (P19734 i.e FAD- and [2Fe-2S]-containing reductase DmpP, P19731 i.e. activator protein DmpM, P19730 i.e. oxygenase component DmpL, P19732 i.e. oxygenase component DmpN, P19733 i.e. oxygenase component DmpO)
Powlowski 1997, Protein: dmpK (P19729), dmpP (P19734), dmpM (P19731), dmpL (P19730), dmpN (P19732), dmpO (P19733) (P19729, i.e. auxiliary protein DmpK, P19734 i.e FAD- and [2Fe-2S]-containing reductase DmpP, P19731 i.e. activator protein DmpM, P19730 i.e. oxygenase component DmpL, P19732 i.e. oxygenase component DmpN, P19733 i.e. oxygenase component DmpO)